A biochemical reaction

Equation
Tetrachloro-cis,cis-muconate <=> 2,3,5-Trichlorodienelactone + Hydrochloric acid

Compounds
  Hydrochloric acid (C01327, HCl)
  Tetrachloro-cis,cis-muconate (C18241, C6H2Cl4O4)
  2,3,5-Trichlorodienelactone (C18242, C6HCl3O4)

Substrate-product pairs
  Tetrachloro-cis,cis-muconate / 2,3,5-Trichlorodienelactone (RC02448)

Pathways
  Chlorocyclohexane and chlorobenzene degradation (map00361)
  Microbial metabolism in diverse environments (map01120)

The reaction described above: 2,3,5-trichlorodienelactone lyase (decyclizing)
KEGG reaction R09135

Enzymes
  chloromuconate cycloisomerase (EC 5.5.1.7)

Orthologs
  chloromuconate cycloisomerase (K01860)
